tolfenamic acid
Homo sapiens, Comparative Toxicogenomics Database, MeSH C009500

Tolfenamic acid results in decreased activity of protein:
- AKR1C3 (PMID 21187079)
- CYP1A2 (PMID 17618427)

Tolfenamic acid results in increased expression of mRNA:
- PSMB10, PSMB9 (PMID 23165153)

Tolfenamic acid results in decreased expression of protein:
- TGFBR1, TGFBR2 (PMID 31381904)

Interactions in context:
- benzyloxycarbonylleucyl-leucyl-leucine aldehyde promotes the reaction [tolfenamic acid inhibits the reaction [AKR1C3 protein results in decreased susceptibility to Cisplatin]] (PMID 23165153)
- tolfenamic acid inhibits the reaction [AKR1C3 protein results in decreased susceptibility to Cisplatin] (PMID 23165153)
- [tolfenamic acid results in decreased activity of AKR1C3 protein] which results in increased chemical synthesis of farnesoic acid (PMID 21187079)
- [tolfenamic acid results in decreased activity of AKR1C3 protein] which results in increased metabolism of Farnesol (PMID 21187079)
- ALB protein inhibits the reaction [tolfenamic acid results in decreased activity of CYP1A2 protein] (PMID 17618427)
- [lead acetate co-treated with tolfenamic acid] results in decreased expression of APP mRNA (PMID 24462621)
- tolfenamic acid inhibits the reaction [lead acetate results in increased expression of APP protein modified form] (PMID 24462621)
- CAV1 protein affects the reaction [tolfenamic acid results in decreased expression of TGFBR2 protein] (PMID 31381904)
- [tolfenamic acid co-treated with TGFB1 protein] results in increased expression of CDH1 protein (PMID 31381904)
- tolfenamic acid inhibits the reaction [TGFB1 protein results in decreased expression of CDH1 mRNA] (PMID 31381904)
- tolfenamic acid inhibits the reaction [TGFB1 protein results in decreased expression of CDH1 protein] (PMID 31381904)
- tolfenamic acid affects the reaction [TGFB1 protein affects the expression of HK2 protein] (PMID 31381904)
- tolfenamic acid inhibits the reaction [TGFB1 protein results in increased expression of MMP2 protein] (PMID 31381904)
- tolfenamic acid inhibits the reaction [mibolerone results in increased expression of and results in increased secretion of PSA protein] (PMID 10537180)
- tolfenamic acid affects the reaction [TGFB1 protein affects the expression of SLC2A1 protein] (PMID 31381904)
- tolfenamic acid inhibits the reaction [TGFB1 protein results in increased phosphorylation of SMAD2 protein] (PMID 31381904)
- tolfenamic acid inhibits the reaction [TGFB1 protein results in increased expression of SNAI1 mRNA] (PMID 31381904)
- tolfenamic acid inhibits the reaction [TGFB1 protein results in increased expression of SNAI1 protein] (PMID 31381904)
- tolfenamic acid inhibits the reaction [lead acetate results in increased expression of SP1 protein] (PMID 24462621)
- benzyloxycarbonylleucyl-leucyl-leucine aldehyde inhibits the reaction [tolfenamic acid results in decreased expression of TGFBR1 protein] (PMID 31381904)
- Cycloheximide inhibits the reaction [tolfenamic acid results in decreased expression of TGFBR2 protein] (PMID 31381904)
- methyl-beta-cyclodextrin inhibits the reaction [tolfenamic acid results in decreased expression of TGFBR2 protein] (PMID 31381904)

Effects on cell and tissue processes:
- [TGFB1 protein co-treated with tolfenamic acid] results in increased ATP export, in Hep G2 Cells (PMID 31381904)
- tolfenamic acid results in increased ATP export, in Hep G2 Cells (PMID 31381904)
- tolfenamic acid inhibits the reaction [Calcimycin results in increased calcium ion import across plasma membrane], in Neutrophils, Cells, Cultured (PMID 8549643)
- tolfenamic acid inhibits the reaction [N-Formylmethionine Leucyl-Phenylalanine results in increased calcium ion import across plasma membrane], in Neutrophils, Cells, Cultured (PMID 8549643)
- [1-Methyl-3-isobutylxanthine co-treated with tolfenamic acid] affects cAMP metabolic process, in Neutrophils, Cells, Cultured (PMID 8549643)
- [[1-Methyl-3-isobutylxanthine co-treated with tolfenamic acid] affects cAMP metabolic process] which results in increased abundance of Cyclic AMP, in Neutrophils, Cells, Cultured (PMID 8549643)
- [TGFB1 protein co-treated with tolfenamic acid] results in increased glucose import, in Hep G2 Cells (PMID 31381904)
- tolfenamic acid results in increased glucose import, in Hep G2 Cells (PMID 31381904)
- [TGFB1 protein co-treated with tolfenamic acid] results in increased lactic acid secretion, in Hep G2 Cells (PMID 31381904)
- tolfenamic acid results in increased lactic acid secretion, in Hep G2 Cells (PMID 31381904)
- tolfenamic acid inhibits the reaction [N-Formylmethionine Leucyl-Phenylalanine results in increased manganese ion transmembrane transport], in Neutrophils, Cells, Cultured (PMID 8549643)
- tolfenamic acid inhibits the reaction [[N-Formylmethionine Leucyl-Phenylalanine results in increased manganese ion transmembrane transport] which results in increased uptake of Manganese], in Neutrophils, Cells, Cultured (PMID 8549643)
- tolfenamic acid promotes the reaction [Doxorubicin results in increased negative regulation of cell population proliferation], in Intestine, Large, Cell Line, Tumor (PMID 31563593)
- tolfenamic acid promotes the reaction [Doxorubicin results in increased negative regulation of cell population proliferation], in Stomach, Cell Line, Tumor (PMID 31563593)
- tolfenamic acid promotes the reaction [Mitomycin results in increased negative regulation of cell population proliferation], in Intestine, Large, Cell Line, Tumor (PMID 31563593)
- tolfenamic acid inhibits the reaction [Calcimycin results in increased positive regulation of neutrophil degranulation], in Neutrophils, Cells, Cultured (PMID 8549643)
- tolfenamic acid inhibits the reaction [N-Formylmethionine Leucyl-Phenylalanine results in increased positive regulation of neutrophil degranulation], in Neutrophils, Cells, Cultured (PMID 8549643)
- tolfenamic acid promotes the reaction [Doxorubicin results in increased protein lipidation involved in autophagosome assembly], in Intestine, Large, Cell Line, Tumor (PMID 31563593)
- tolfenamic acid inhibits the reaction [TGFB1 protein results in increased wound healing, spreading of cells], in Hep G2 Cells (PMID 31381904)
